# 3-hydroxycyclohexanone:acceptor 1-oxidoreductase
KEGG reaction R03212

Equation
3-Hydroxycyclohexanone + Acceptor <=> Cyclohexane-1,3-dione + Reduced acceptor

Compounds
  Acceptor (C00028)
  Reduced acceptor (C00030)
  Cyclohexane-1,3-dione (C01066, C6H8O2)
  3-Hydroxycyclohexanone (C03228, C6H10O2)

Substrate-product pairs
  Cyclohexane-1,3-dione / 3-Hydroxycyclohexanone (RC00144)

Enzymes
  3-hydroxycyclohexanone dehydrogenase (EC 1.1.99.26)

Cross-references
  RHEA: 15908
